trimegestone
Homo sapiens, Comparative Toxicogenomics Database, MeSH C050319

Interactions in context:
- trimegestone promotes the reaction [PGR protein binds to NCOA1 protein] (PMID 15937332)
